RFX1 regulon
Saccharomyces cerevisiae S288c, YEASTRACT+

Systematic name: YLR176C
Product: Rfx1p
Targets: 859 genes: 405 with DNA binding evidence, 500 with expression evidence, 46 with both
Sign: positive means that the factor raises the gene's expression

Chip-on-chip (direct evidence; Harbison 2004, PMID 15343339). Strain S288c. Condition: YPD medium; mid-log phase. Genes bound (25):
SSB1, YDL129W, SSS1, SRP101, STE14, SRB4, RNR4, YHL008C, SPO16, RTT107, RNR3, RPS21B, YJL135W, LCB3, GCN3, CTS1, MMT1, YOR268C, PAC1, FSH3, YOR282W, HUA2, AMF1, POS5, CST26

ChIP (direct evidence; Zhang 2005, PMID 16107689). Strain S288c. Condition: Δtup1 ou Δssn6 mutants; cells grown to mid log phase and treated with methyl methane sulfate for 2h (DNA damage). Genes bound (1):
RNR3

ChIP (direct evidence; Huang 1998, PMID 9741624). Strain S288c. Condition: SC medium; mid-log phase. Genes bound (3):
RNR4, RNR2, RFX1

lacZ - wt vs mutant promoter sequence (direct evidence; Huang 1998, PMID 9741624). Strain S288c. Condition: SC medium 00,1% methyl-methane sulfonate. Genes negatively regulated (1):
RNR3

lacZ - wt vs mutant promoter sequence (direct evidence; Huang 1998, PMID 9741624). Strain S288c. Condition: SC medium 150mM hydroxyurea. Genes positively regulated (1):
CYC1

Chip-on-chip (direct evidence; Lee 2002, PMID 12399584). Strain S288c. Condition: YPD medium; mid-log phase. Genes bound (73):
CMD1, ALG1, OST4, PTP1, SSB1, STF1, RPP1B, YDL129W, MBP1, APC11, ATG31, SSS1, ARX1, SND1, SRP101, VPS74, SIZ1, STE14, TIF35, PUF6, PAD1, RPN3, SRB4, GLC7, PEF1,
TWF1, YGR127W, PSD2, RNR4, YHL008C, RPL14B, DOG1, SPO16, CDC23, RNR3, CBP1, IDS2, RPS21B, YJL135W, LCB3, YJL028W, YJL027C, PRE3, EMC2, SNU114, YPF1, GCN3, SMF3, GAL2, REA1,
CTS1, ECM5, MMT1, YMR187C, ATR2, ATX1, SRP1, DSE3, YOR268C, PAC1, FSH3, YOR282W, YOR283W, HUA2, ATF1, AMF1, MIY2, GUP2, POS5, CST26, SNR6, YNCL0034W, YNCJ0019C

Chip-on-chip (direct evidence; Workman 2006, PMID 16709784). Strain S288c. Genes bound (34):
SSB1, RPP1B, YDL129W, SND1, CCT6, STE14, TRS31, RNR4, YHL008C, RPA34, RPS21B, LCB3, YJL027C, RNR2, SOF1, SPT8, ERG3, CTS1, RPS22B, MMT1, ATR2, HRK1, PAC1, RFM1, FSH3,
PLP2, YOR283W, RDL1, AMF1, NAB3, GUP2, GRX5, YPR015C, COA2

ChIP (direct evidence; Venters 2009, PMID 19124666). Strain S288c. Genes bound (316):
FES1, YSA1, RAD16, BMT2, RIB7, ATG12, RCF3, RIB5, YBR287W, VBA2, MAL31, GID7, FUS1, FEN2, CTR86, YCR087C-A, SSB1, WHI4, CWC2, UFD2, YDL186W, MSH5, YDL144C, RPP1B, YDL129W,
CDC48, IWR1, UBX3, TSR1, RPT2, GAL3, SNQ2, RPL4B, PSF1, RAD61, KRS1, TVP23, AFR1, MSH6, ARX1, ARO1, SSY1, HSP42, RSM24, ATC1, SND1, COQ4, SPR28, YDR222W, CRF1,
FMN1, RMD5, YDR262W, RSC3, SUM1, PEP7, PEX3, FRQ1, MUS81, STE14, RRP17, HEH2, RAD23, YEL025C, VAB2, PRE1, PRP22, BIM1, AFG3, YEN1, ERG28, SPO73, HOM3, SBH1, PUP3,
RAD51, AVT6, DSE1, RPS26B, LSM5, SPT2, BCK2, BRR2, TOG1, PUG1, YER186C, CAF16, BUD27, BLM10, YFR006W, DUG1, HXK1, PAU11, ADH4, RTF1, TOS3, SNT2, TOS8, RPL26B, DRN1,
VOA1, CHO2, NSR1, RNR4, YGR201C, SPG1, SLH1, COS6, ARN2, MCO14, BCD1, OSH3, PPE1, RTC3, HXT1, TRA1, DCD1, MTG2, ATG7, CTF8, YIL108W, YIL102C, AIM19, TED1, CST6,
URM1, PRI1, DSN1, IRC24, HYR1, YIR042C, YJL213W, YJL206C, UBP12, PFD1, FAR1, DAS1, LCB3, LSM1, PRM10, RBH2, OSM1, CDC8, RSM26, ABM1, YJR115W, ATP2, IBA57, SPE1, EBP2,
MCD4, CTK1, LHS1, YET1, MET14, MEH1, OMA1, FPS1, RIX7, IRC19, PAU17, YEH1, PML1, PAU23, COX12, PDC1, SPC3, YLR108C, DPH5, RFX1, CRR1, FRE1, CDC42, HSP60, NUP2,
YLR345W, CIS1, LUG1, GRX8, RPS22B, ATG23, NDI1, MFT1, YML053C, SUR7, ERV25, YMR013W-A, YET2, ERB1, PDL32, YTA12, NPL6, MTG1, SHH3, ERG29, TPP1, FPY1, RNA1, RNT1, FAA4,
RKR1, RCE1, ATR2, ADH2, EMW1, RPL18B, LTO1, SQS1, MER1, RTT106, NNR1, GCR2, WHI3, CHS1, SRP1, IPI3, PSD1, GIM3, INN1, PGA2, SRV2, TOM22, MLS1, MIC27, IMP4,
POR1, MSG5, IDH1, BCL1, EFM6, MRP7, RCF2, SNF12, SOL1, NOG2, PUL4, AAD15, BSC6, HRT1, ALR1, TRM13, RPL18A, SHR5, INO4, YOL107W, AVO1, GPM3, DDR2, PSK2, YOL029C,
YAP7, MDM38, HRD1, TIR4, CIN5, HMS1, ASE1, RTS2, RPO31, RIO1, ORT1, YRR1, SPR2, RPT4, VPH1, HEM4, SFG1, MRS2, AMF1, CLN2, YPL229W, IPL1, APL5, GUP2, POS5,
GCR1, YPR015C, ATH1, YOP1, ERV2, TIP41, THP3, TKL1, OPY2, TMH18, CTF4, ASN1, SKI3, PRP45, APL3, RCR1, OLA1, EDS1, TCM62, ARG3, PRY3, BIT61, IKS1, NUP192, YBR196C-A,
YDR034C-D, YER175W-A, YGR146C-A, MCO6, YLR342W-A, CMC4, KSH1, MCO10, YPL257W-B, COA2, YPR108W-A, AAP1, YDR261W-B, YLR410W-B, YOR192C-B, PLS1

ChIP-exo (direct evidence; Rossi 2021, PMID 33692541). Strain BY4741. Condition: YPD medium, 25.C. Genes bound (40):
RAD16, TEF2, PTP1, SSB1, RPP1B, YDL129W, GAL3, SNQ2, SND1, STE14, DFM1, EFM5, FMP48, RNR4, RNR3, RPS21B, LCB3, YJL027C, SMF3, MLH2, CCW12, CTS1, YLR287C, NTE1, HUG1,
YML053C, PRM15, YOR268C, PAC1, FSH3, PLP2, PUT4, GUP2, YPR015C, TEF1, SIP4, ARG3, YGR146C-A, YLR285C-A, COA2

Northern blot - wt vs TF mutant (indirect evidence; Basrai 1999, PMID 10490641). Strain S288c. Condition: YPD medium; mid-log phase. Genes negatively regulated (1):
HUG1

Northern blot - wt vs TF mutant (indirect evidence; Walsh 2002, PMID 12172964). Strain FF18984. Condition: Cells grown to log phase in minimal medium exposed or not to 0.1% MMS for 80 min. Genes negatively regulated (1):
RNR2

GFP - wt vs TF mutant (indirect evidence; Walsh 2002, PMID 12172964). Strain FF18984. Condition: Cells grown in minimal medium in the presence (0.005% or 0.01%) or absence of MMS for 18 h. Genes negatively regulated (1):
RNR2

Northern blot - wt vs TF mutant (indirect evidence; Zhang 2005, PMID 16107689). Strain S288c. Condition: cells grown to mid log phase in synthetic medium. Genes negatively regulated (1):
HUG1

lacZ - wt vs TF mutant (indirect evidence; Klinkenberg 2006, PMID 16835445). Strain MZ233-20. Condition: Cells were grown aerobically in SC-uracil. Genes negatively regulated (3):
RNR4, RNR3, RNR2

lacZ - wt vs TF mutant (indirect evidence; Klinkenberg 2006, PMID 16835445). Strain MZ233-20. Condition: Cells were grown overnight anaerobically. Genes negatively regulated (2):
RNR3, RNR2

Northern blot - wt vs TF mutant (indirect evidence; Shen 2007, PMID 17698581). Strain S288c. Condition: Methylmethane sulfonate stress. Genes negatively regulated (1):
RNR3

RT-PCR - wt vs. TF double mutant (indirect evidence; Stokdyk 2021, PMID 33386486). Strain YPH45. Condition: Yeast extract-peptone (YEP) medium supplemented with 2% glucose (YEPD). Genes negatively regulated (1):
APN2

RT-PCR - wt vs. TF double mutant (indirect evidence; Stokdyk 2021, PMID 33386486). Strain YPH45. Condition: Yeast extract-peptone (YEP) medium supplemented with 2% glycerol and 2% ethanol (YEPGE). Genes negatively regulated (1):
APN2

Beta-gal - wt vs TF mutant (indirect evidence; PMID 40816512). Strain BY4743. Condition: YPD medium. Genes positively regulated (1):
CMK2

Beta-gal - wt vs TF mutant (indirect evidence; PMID 40816512). Strain BY4743. Condition: YPD medium + 0.2M CaCl2 (calcium stress). Genes positively regulated (1):
CMK2

Microarray analysis - wt vs TF overexpression (indirect evidence; Chua 2006, PMID 16880382). Condition: Cells grown in selective medium supplemented with 2% raffinose before induction with 2% galactose for 3 h. Genes positively regulated (200):
PAU8, PHO3, VID24, RAD16, SSE2, YPC1, PHO89, MAL32, VBA3, CIT2, ADY2, PAU3, RDS1, YDL241W, TRM8, AIT1, RDI1, YDL129W, KNH1, YDL038C, BSC1, NTH1, CPP3, ENA2, HEM13,
SCC2, UPC2, INM2, SUR2, SSF2, YFT2, ARO10, NPL3, SPP41, DLD3, DSF1, HXT13, SIT1, PRB1, YEF1, CYC7, MNN1, YAT2, YEN1, ERG28, GPP2, SSA4, SPI1, HSP12, HXT10,
PAU11, HOS2, RAD54, RCK1, TOS8, LEU1, YGR035C, NQM1, VHT1, PPT1, BTN2, ATF2, SNG1, ZPR1, RTA1, SOL4, MGA1, PAU13, DFP4, ARN1, ECM29, WSC4, YHR022C, FSH1, PCL5,
SAE3, HXT1, ARO9, DSE2, RTT107, LAM1, PHO12, PAU14, TAO3, RNR3, RGI2, GPP1, TIR3, MGA2, PAU1, HXT9, YJL218W, REE1, IMA5, HXT8, YJL213W, LAA1, TOH1, FAR1, ROQ1,
MRX12, PGU1, PAU16, FAT3, PIR3, DHR2, SFK1, MAK11, DBP7, PAU18, AQY2, HSP104, SSA2, YEH1, UBR2, AHP1, AVL9, CLF1, YPS3, YLR152C, IDP2, RFX1, TFS1, EST1, YEF3,
ACO1, SPO77, GAS2, PAU4, YML131W, CAT2, PLB2, SRT1, ALD3, HSC82, TDA1, SNO4, PRM1, YNL234W, ESBP6, POL1, SUN4, CIT1, RPC34, YNR014W, ARE2, NOG2, HXT17, COS10, PAU20,
IMA2, HXT11, HPF1, YOL153C, GRE2, RTC1, PFK27, IZH4, YOL075C, ARG1, AUS1, STI1, TMC1, BAG7, PDR5, RPA190, PDE2, FIT2, FIT3, FDH1, YOR389W, HSP33, YPL278C, HSP82, YIG1,
GUP2, MF(ALPHA)1, NAN1, SSE1, LEE1, IRC15, CIT3, PDH1, SUT2, RPA135, RRG8, CUR1, MRP2, ACS1, SSA1, PHO11, ECM21, KIP1, MOH1, UTP20, YRO2, BAP2, SIP4, SMC3, YPL276W

Microarray analysis - wt vs TF overexpression (indirect evidence; Chua 2006, PMID 16880382). Condition: Cells grown in selective medium supplemented with 2% raffinose before induction with 2% galactose for 3 h. Genes negatively regulated (118):
YBR090C, SHE3, YSY6, VVS1, YPT10, HMLALPHA2, HMLALPHA1, FUS1, SRD1, MAK31, MATALPHA2, FUB1, HMRA2, TIM22, NRP1, MRP10, GAL3, DAD1, CDC34, MRX16, SEC1, PRP42, YAP6, MRPL28, RIB3,
PKH1, RPL37B, LPP1, YEL073C, FRD1, IES6, URA3, GTT3, FCY2, RPL34A, HMF1, PET117, RRT13, VTC1, RPL22B, IGD1, ROG3, RPL29, COS12, ZRT1, CUP2, SNF4, ALG13, EAT1, YGR016W,
MCO32, MUP1, GTR2, YIP1, KEL2, FYV4, YHR078W, RTC3, IGO2, CSM2, QDR1, FMC1, YIR042C, INO1, MHO1, CYC1, RAD7, ENT3, HOT13, OAR1, CCE1, LOT6, SMF3, ERG27, APC9,
PUS5, NCW2, TMA7, MCM5, CUE4, TSL1, YET2, CIN4, CLN1, YMR206W, YMR253C, GPI12, KRE1, NNR1, IBD2, ALF1, DBP2, MET4, RPL9B, BIO4, MNT4, SPT20, COQ3, RPS15, LAG2,
IAH1, RPS30B, UAF30, SFG1, SAM3, DIP5, ATG5, ODC1, COX11, INA17, EEB1, BSP1, SMX3, IAI11, ECM13, LDB7, ICS3, YIL171W

Microarray analysis - WT vs TF Deletion (indirect evidence; Reimand 2010, PMID 20385592). Strain BY4741; S288C; R1158. Condition: Standard YPD conditions Dataset ewxtracted from The Longhorn Array Database (LAD). Transcription factor gene deletion. Genes positively regulated (127):
YBR124W, OPY1, TYR1, CIT2, YCR099C, GCS1, CBS2, UME6, UPC2, RNH202, RRP45, CFT1, VPS74, PRB1, YER138W-A, UBP5, YER152C, YFR006W, USE1, AFT1, SRB5, SPT6, YGR117C, RTS3, ZPR1,
PAU12, AIM17, YCK1, CRP1, OYE2, BAT1, PRM5, SEC6, IRC9, TAH11, BAT2, YJR149W, OAC1, ANR2, YKL030W, YKR032W, RTT109, ARP6, ALT1, ICT1, SRN2, YPS1, YLR152C, RFX1, TOS4,
YLR225C, LCB5, NMA1, YLR345W, REH1, MAG2, CNA1, PAU4, ERO1, TUB3, SOK2, LAF1, ILV2, HFD1, GID8, SIP5, DDR48, YMR173W-A, GYL1, FAA4, ROY1, SCS7, DSK2, TDA1, PRE5,
DIA1, YMR316C-A, YMR321C, PCL1, SEC21, PDR17, ELA1, APP1, SIS1, VPS27, SEC12, GRE2, CYC2, CKB2, WHI2, TMC1, CDC21, UFE1, INP53, SIA1, MCA1, BFR1, NPT1, RCN2, WTM2,
MKK1, GCD1, FRT1, MSC6, ATF1, HSP82, MEX67, PRM4, TFB2, VPS30, PEX25, GLR1, BRO1, GCR1, RGL1, LCL1, SWI1, SUT2, CMR3, SEC8, PRP4, PZF1, YBL077W, PIN4, YBR012C,
PEP8, MTR4

Microarray analysis - WT vs TF Deletion (indirect evidence; Reimand 2010, PMID 20385592). Strain BY4741; S288C; R1158. Condition: Standard YPD conditions Dataset ewxtracted from The Longhorn Array Database (LAD). Transcription factor gene deletion. Genes negatively regulated (76):
PMP1, RPS14A, ATG15, YDL129W, MRH1, CCW22, SND1, PHM6, ATP5, STE14, CAD1, FRD1, VTC1, YGL188C, COX4, STR3, ERG4, ECL1, RNR4, QCR9, SLI1, DUR3, QCR10, SPL2, DPH1,
RNR3, SNP1, MSL1, LCB3, RNR2, SYS1, MIR1, MRP17, DBP7, GMH1, YEH1, SMF3, CCW12, YLR140W, ASP3-1, ASP3-2, ASP3-3, ASP3-4, YLR177W, YLR184W, EXG1, ATG33, COX8, DIF1, YML089C,
HUG1, SUR7, MSS1, RCH1, MMT1, MLO1, PRM15, ATR2, YNL324W, YNL143C, YNR066C, HPF1, FSH3, YOR314W, COT1, AMF1, YOR379C, RDR1, FIT2, FIT3, ATP15, GUP2, YPR015C, PET9, ARG3,
NET1
